Kinetic measurements of one enzymatic reaction
Haemophilus influenzae: With NAD(+) or NADP(+) as acceptor (EC 1.1.1), ltnD (P44979). Source: Novel beta -hydroxyacid dehydrogenases in Escherichia coli and Haemophilus influenzae (PMID 10978349).
  - reverse direction; recombinant; 30 °C; Vmax 0.00015 ± 1.333e-05 mol s^-1 g^-1, Km((S)-3-Hydroxybutanoate) 0.015 ± 0.0007 M, concentration(unknown compound) 0.001 to 0.01 mg/ml, concentration(NAD+) 0.0001 M
Homo sapiens: L-gulonate 3-dehydrogenase (EC 1.1.1.45), CRYL1 (Q9Y2S2). Source: Structural and functional characterization of rabbit and human L-gulonate 3-dehydrogenase (PMID 15809331).
  - reverse direction; tissue liver; rate law Michaelis-Menten; recombinant; pH 7, 25 °C; Km((S)-3-Hydroxybutanoate) 0.002 M, Vmax 1.55e-05 mol s^-1 g^-1, concentration(NAD+) 0.001 M
  - forward direction; tissue liver; rate law Michaelis-Menten; recombinant; pH 7, 25 °C; Vmax 2.05e-05 mol s^-1 g^-1, Km(Acetoacetate) 0.0099 M, concentration(NADH) 0.0001 M
  - forward direction; tissue liver; rate law Michaelis-Menten; recombinant; pH 7, 25 °C; Km(NADH) 8e-07 M, concentration(Acetoacetate) 0.04 M, Vmax 2.117e-05 mol s^-1 g^-1
Oryctolagus cuniculus: L-gulonate 3-dehydrogenase (EC 1.1.1.45), CRYL1 (P14755). Source: Structural and functional characterization of rabbit and human L-gulonate 3-dehydrogenase (PMID 15809331).
  - reverse direction; tissue liver; rate law Michaelis-Menten; pH 7, 25 °C; Km((S)-3-Hydroxybutanoate) 0.0023 M, concentration(NAD+) 0.001 M, Vmax 1.117e-05 mol s^-1 g^-1
  - reverse direction; tissue lens; rate law Michaelis-Menten; recombinant; pH 7, 25 °C; Vmax 1.383e-05 mol s^-1 g^-1, Km((S)-3-Hydroxybutanoate) 0.0022 M, concentration(NAD+) 0.001 M
  - forward direction; tissue liver; rate law Michaelis-Menten; pH 7, 25 °C; concentration(NADH) 0.0001 M, Vmax 1.733e-05 mol s^-1 g^-1, Km(Acetoacetate) 0.0083 M
  - forward direction; tissue lens; rate law Michaelis-Menten; recombinant; pH 7, 25 °C; Km(Acetoacetate) 0.0099 M, concentration(NAD+) 0.0001 M, Vmax 2.783e-05 mol s^-1 g^-1
  - forward direction; tissue liver; rate law Michaelis-Menten; pH 7, 25 °C; Vmax 1.567e-05 mol s^-1 g^-1, Km(NADH) 5e-07 M, concentration(Acetoacetate) 0.04 M
  - forward direction; tissue lens; rate law Michaelis-Menten; recombinant; pH 7, 25 °C; Vmax 2.683e-05 mol s^-1 g^-1, Km(NADH) 6e-07 M, concentration(Acetoacetate) 0.04 M
  - reverse direction; tissue lens; inhibited by Malonate; rate law Competitive inhibition; recombinant; pH 7, 25 °C; Ki(Malonate) 1.3e-05 M, concentration((S)-3-Hydroxybutanoate) 0 to 0.01 M, concentration(NAD+) 0.001 M
  - reverse direction; tissue lens; inhibited by Malonate; rate law Uncompetitive inhibition; recombinant; pH 7, 25 °C; concentration((S)-3-Hydroxybutanoate) 0.01 M, Ki(Malonate) 0.00017 M, concentration(NAD+) 0 to 0.001 M
  - reverse direction; tissue lens; rate law Noncompetitive product inhibition; recombinant; pH 7, 25 °C; Ki(Acetoacetate) 0.0098 M, concentration(NAD+) 0.001 M, Ki(Acetoacetate) 0.0039 M, concentration((S)-3-Hydroxybutanoate) 0 to 0.01 M
  - reverse direction; tissue lens; rate law Uncompetitive product inhibition; recombinant; pH 7, 25 °C; concentration((S)-3-Hydroxybutanoate) 0.01 M, concentration(NAD+) 0 to 0.001 M, Ki(Acetoacetate) 0.0103 M
  - reverse direction; tissue lens; rate law Noncompetitive product inhibition; recombinant; pH 7, 25 °C; Ki(NADH) 6e-06 M, Ki(NADH) 4e-06 M, concentration(NAD+) 0.001 M, concentration((S)-3-Hydroxybutanoate) 0 to 0.01 M
  - reverse direction; tissue lens; rate law Competitive product inhibition; recombinant; pH 7, 25 °C; concentration((S)-3-Hydroxybutanoate) 0.01 M, concentration(NAD+) 0 to 0.001 M, Ki(NADH) 2e-07 M
  - reverse direction; tissue lens; inhibited by Cibacron blue 3GA; rate law Noncompetitive inhibition; recombinant; pH 7, 25 °C; concentration((S)-3-Hydroxybutanoate) 0 to 0.01 M, Ki(Cibacron blue 3GA) 4e-06 M, concentration(NAD+) 0.001 M, Ki(Cibacron blue 3GA) 3e-06 M
  - reverse direction; tissue lens; inhibited by Cibacron blue 3GA; rate law Competitive inhibition; recombinant; pH 7, 25 °C; concentration(NAD+) 0 to 0.001 M, concentration((S)-3-Hydroxybutanoate) 0.01 M, Ki(Cibacron blue 3GA) 1e-06 M
  - reverse direction; tissue lens; rate law Sequential ordered; recombinant; pH 7, 25 °C; Km((S)-3-Hydroxybutanoate) 0.002 ± 0.00022 M, Vmax 1.533e-05 ± 1.333e-06 mol s^-1 g^-1, Km(NAD+) 9e-06 ± 1e-06 M, Kd(NAD+) 1.6e-05 ± 3e-06 M
  - forward direction; tissue lens; rate law Sequential ordered; recombinant; pH 7, 25 °C; Vmax 3e-05 ± 3.333e-06 mol s^-1 g^-1, Km(Acetoacetate) 0.0097 ± 0.00011 M, Km(NADH) 5e-07 ± 1e-07 M, Kd(NADH) 4e-07 ± 1e-07 M
  - forward direction; tissue lens

Reaction: NADH + H+ + Acetoacetate <-> NAD+ + (S)-3-Hydroxybutanoate (SABIO-RK)